spermidine biosynthesis I

Organism: Homo sapiens
Source: HumanCyc 17.1

Reactions in order:
1. H+ + S-adenosyl-L-methionine => S-adenosyl-L-methioninamine + CO2 (EC 4.1.1.50; SAMDECARB-RXN)
   enzyme: S-adenosylmethionine decarboxylase proenzyme, encoded by AMD1. Note: S-adenosylmethionine decarboxylase (AdoMetDC) is an essential enzyme for the biosynthesis of polyamines and is one of a small class of enzymes that use a covalently bound pyruvoyl prosthetic group. The pyruvoyl group is thought to act analogously to pyridoxal phosphate cofactor by forming a Schiff base with the amino group of the substrate and then serving as an electron sink to facilitate the decarboxylation [PMID 2018773]. Four of these enzymes, histidine decarboxylase (E.C. 4.1.1.22), phosphatidylserine decarboxylase, aspartate 1-decarboxylase, and S-adenosylmethionine decarboxylase are decarboxylases forming important biological amines. All of these enzymes are known to have the pyruvoyl prosthetic group attached via an amide linkage to the amino terminus of the α subunit. Two other enzymes in this group are are D-proline reductase and glycine reductase (E.C. 1.21.4.2) [PMID 10574985]. Pyruvoyl-containing enzymes are expressed as a zymogen which is processed post-translationally by a self-maturation cleavage called serinolysis. In this process the pyruvoul group is formed from a serine residue, splitting the presursor protein into two parts which become the α and β subunits. In some cases additional subunits may be involved. S-adenosylmethionine decarboxylase is a short lived enzyme. The enzyme is deactivated by substrate-mediated transamination, which is followed by rapid ubiquination and degradation by the 26 S proteasome [PMID 14918534].
   enzyme: S-adenosylmethionine decarboxylase, gene not recorded; evidence: experimental, PMID 10378277, 10574985. Note: S-adenosylmethionine decarboxylase (AdoMetDC) is an essential enzyme for the biosynthesis of polyamines and is one of a small class of enzymes that use a covalently bound pyruvoyl prosthetic group. The pyruvoyl group is thought to act analogously to pyridoxal phosphate cofactor by forming a Schiff base with the amino group of the substrate and then serving as an electron sink to facilitate the decarboxylation [PMID 2018773]. Four of these enzymes, histidine decarboxylase (E.C. 4.1.1.22), phosphatidylserine decarboxylase, aspartate 1-decarboxylase, and S-adenosylmethionine decarboxylase are decarboxylases forming important biological amines. All of these enzymes are known to have the pyruvoyl prosthetic group attached via an amide linkage to the amino terminus of the α subunit. Two other enzymes in this group are are D-proline reductase and glycine reductase (E.C. 1.21.4.2) [PMID 10574985]. Pyruvoyl-containing enzymes are expressed as a zymogen which is processed post-translationally by a self-maturation cleavage called serinolysis. In this process the pyruvoul group is formed from a serine residue, splitting the presursor protein into two parts which become the α and β subunits. In some cases additional subunits may be involved. S-adenosylmethionine decarboxylase is a short lived enzyme. The enzyme is deactivated by substrate-mediated transamination, which is followed by rapid ubiquination and degradation by the 26 S proteasome [PMID 14918534].
2. S-adenosyl-L-methioninamine + putrescine => S-methyl-5'-thioadenosine + H+ + spermidine (EC 2.5.1.16; SPERMIDINESYN-RXN)
   enzyme: Spermidine synthase, encoded by SRM
   enzyme: spermidine synthase, encoded by SRM; evidence: experimental, PMID 2730590. Note: The human spermine synthase has been purified to homogeneity and partially characterized [PMID 2730590]. The enzyme was found in all tissues studied. Very high spermidine synthase activity was present in the pancreas, where it surpassed spermine synthase activity 25-fold. Human kidney contained the highest spermine synthase activity, and in both the kidney and the placenta spermine synthase surpassed spermidine synthase activity 3- and 5-fold respectively. Thus there are large differences in both synthase activities in various tissues [PMID 2730590].

Genes (2): AMD1, SRM

Identifier: BSUBPOLYAMSYN-PWY
Synonyms: arginine degradation to spermidine; spermidine biosynthesis
Pathway class: Spermidine Biosynthesis
Evidence: computational, experimental

Summary:
The polyamines (the most common of which are putrescine, spermidine, and spermine) are a group of positively charged organic polycations that are involved in many biological processes, including binding to nucleic acids, stabilizing membranes, and stimulating several enzymes [PMID 3157043, 4873311, 1409623, 2185470]. While it is clear that polyamines are essential for normal cell growth, we still do not fully understand their specific molecular functions in vivo [PMID 3157043]. putrescine and spermidine are found in all life forms, and spermine is found mostly in eukaryotes. putrescine can be formed either directly from L-ornithine by ornithine decarboxylase (ODC) (see putrescine biosynthesis III) or indirectly from L-arginine by arginine decarboxylase (ADC) (see putrescine biosynthesis I and putrescine biosynthesis II). While the ODC pathway was considered the only mammalian pathway for polyamine biosynthesis, recently the presence of the ADC pathway in mammals has been demonstrated [PMID 11804860, 14738999]. spermidine is formed by the addition of a propylamine moiety to putrescine, catalyzed by an aminopropyltransferase termed spermidine synthase. The source of the propylamine group is decarboxylated S-adenosyl-L-methionine (S-adenosyl 3-(methylsulfanyl)propylamine) which is produced by the action of the pyruvoyl-containing enzyme S-adenosylmethionine decarboxylase. The other product of the aminopropyltransferase reaction is S-methyl-5'-thioadenosine (MTA), which is recycled back to L-methionine.
